# angiopoietin-like 3 (ANGPTL3)
Organism: Homo sapiens

Receptors in cell-cell communication lists:
TEK (Angiopoietin-1 receptor): listed by Kirouac 2010